coumarin
Rattus norvegicus, Comparative Toxicogenomics Database, MeSH C030123

Coumarin results in increased expression of mRNA:
- Abcc3, Acaa1a, Acot4, Akr1b15, Akr7a3, Aldh1a1, Alox5, Anxa7, Asns, Atp5if1, Bhlha15, Ca2, Cbr1, Ccne1, Ccne2, Cisd3, Coq6, Creg1, Creld2, Cryl1, Ctf1, Cyb561, Ddit4l, Ddost, Dnajb11, Dnajc3, Dscc1, Eef1e1, Ell3, Eme2, Fam111a, Fen1, Fkbp11, Gas5, Gclc, Gclm, Gjb2, Glb1, Gsr, Hapstr2, RT1-DMa, Hmgcr, Hsp90b1, Hspa1b, Hyou1, Isyna1, Josd2, Kcnk2, Lad1, Lmf2, Mcm2, Mcm3, Mcm4, Mcm5, Mgst2, Mms22l, Mt1a, Mt2, Nol3, Nol8, Nop56, Nqo1, Nr0b2, Nr1d2, Nrtn, Nupr1, Pck2, Pdia3, Pdia4, Pla2g12a, Pold1, Pold2, Polr1e, Ptgr1, R3hdm1, Rab3d, Rbm3, RT1-Ba, Rt1-ec2, Saraf, Sdf2l1, Sel1l, Sema6d, Slc17a1, Slc17a3, Slc1a2, Slc35e3, Slc6a9, Smpdl3b, Srxn1, Syne4, Tfrc, Thra, Tmed3, Trpc2, Ttc39a, Txnrd1, Ugdh, Wee1, Yrdc, Zfp444, Zfp593, Zwint (PMID 18480146)
- Il1b, Il6, Nos2, Tnf (PMID 15135310)
- Gstt1 (PMID 10413528)

Coumarin results in decreased expression of mRNA:
- Aass, Akr1c3l1, Akr1c1, Apbb3, Apcs, Atrn, Avpr1a, Bbox1, Bhmt, Ca3, Ccnb2, Cdkn3, Cryab, Csad, Csrp1, Cxcl12, Cyp1a2, Cyp2c11, Cyp51, Cyp7a1, Ddx31, Fads1, Fggy, Fmo1, Gckr, Gk, Gldc, Gpr108, Hal, Hao2, Igfals, Kif20a, Klf2, Krt19, Kynu, Mbl2, Mgst3, Nectin2, Nrep, Ntng1, Oaf, Oat, Ogn, Pde4b, Pdk2, Prp2, R3hdm2, Rbp1, Rgn, Rgs8, Rprm, Scd, Slc28a2, Slc6a13, SULT1C1, Sult1e1, Sycp3, Thrsp, Tnfrsf9, Tsc22d1, Ugt2b, Slc22a30 (PMID 18480146)

Coumarin affects the expression of mRNA:
- Abcb11, Acaa2, Acly, Aco1, Akr1d1, Arg1, Azgp1, Bhmt, Cdo1, Cth, Cyp1a2, Cyp3a2, Dnajb9, Eci1, Fasn, Fgg, Gpx1, Lrp3, Mat1a, Msmo1, Selenbp1, Serpina3m, Slc27a2, Sult1b1, Thrsp, Tst (PMID 16963487)

Coumarin results in increased expression of protein:
- Gsta3, Gsta5, Gstm3, Gstp1 (PMID 9794803)
- Gstt1 (PMID 10413528)

Coumarin affects the localization of protein:
- Cyp2e1 (PMID 28803882)

Interactions in context:
- coumarin inhibits the reaction [[Niacinamide co-treated with Streptozocin] results in decreased activity of CAT protein] (PMID 21630391)
- CYP2A6 protein results in increased hydroxylation of coumarin (PMID 12919726)
- coumarin inhibits the reaction [[Streptozocin co-treated with Niacinamide] results in increased glycosylation of HBA1 protein] (PMID 19647726)
- coumarin inhibits the reaction [[Niacinamide co-treated with Streptozocin] results in decreased expression of INS1 protein] (PMID 21630391)
- coumarin inhibits the reaction [[Streptozocin co-treated with Niacinamide] results in increased expression of INS1 protein] (PMID 19647726)

Effects on cell and tissue processes:
- coumarin results in increased detection of oxidative stress, in Liver (PMID 24486436)
- coumarin results in increased glutathione transferase activity, in Liver (PMID 9794803)
- [coumarin results in increased glutathione transferase activity] which results in increased metabolism of Ethylene Dibromide, in Liver (PMID 9794803)
- [coumarin results in increased glutathione transferase activity] which results in increased metabolism of Methylene Chloride, in Liver (PMID 9794803)
